Reaction: 2 Undecanone [side 1] = 2 Undecanone [side 2]
Mass and charge balanced. Transport between compartments.
Compounds:
- 2 Undecanone (MNXM1094421; biggM:und2one)

The same reaction in each source database:
- BiGG: 2 Undecanone [model boundary] = 2 Undecanone [extracellular]
- BiGG: 2 Undecanone [periplasm] = 2 Undecanone [extracellular]
- BiGG: 2 Undecanone [cytosol] = 2 Undecanone [periplasm]

Names: 2 Undecanone exchange; UND2ONE transport via diffusion extracellular to periplasm; UND2ONE transport via diffusion periplasm

Source identifiers: BiGG EX_und2one_e, BiGG UND2ONEtex, BiGG UND2ONEtpp
MetaNetX MNXR157212
